Foxp4: innate immunity interactions
Curated in InnateDB. Organism: Mus musculus.

Foxp4 physically associates with Arg2 promoter (physical association; Arg2 DNA). chromatin immunoprecipitation assay, epithelial cell, lung, PMID 22675208
Gatad2b directly interacts with Foxp4 (direct interaction). pull down, PMID 20185820
Hdac2 physically associates with Foxp4 (physical association). anti tag coimmunoprecipitation, epithelial cell, embryonic kidney cell line, PMID 20185820